CDP-tyvelose biosynthesis

Organisms with evidence: Salmonella enterica subsp. enterica serovar Typhi
Source: MetaCyc
The source copy stores no step order; order and directions below are inferred from shared metabolites.

Identifier: PWY-5834
Pathway class: CDP-sugar Biosynthesis
Part of: superpathway of CDP-glucose-derived O-antigen building blocks biosynthesis
Expected taxonomic range: Enterobacterales

Reaction steps:
1. CDP-4-dehydro-3,6-dideoxy-α-D-glucose + NADPH + H+ => CDP-α-D-paratose + NADP+ (EC 1.1.1.342; RXN-9159)
   enzyme: CDP-paratose synthase [Salmonella enterica], encoded by rfbS (STY2299)
2. CDP-α-D-paratose => CDP-α-tyvelose (EC 5.1.3.10; RXN-9160)
   enzyme: CDP-paratose 2-epimerase [Salmonella enterica], encoded by rfbE (STY2298)

Genes (2): rfbS, rfbE
